Reaction: 5'-deoxyadenosine ribohydrolase
KEGG reaction R12621

[Equation]
5'-Deoxyadenosine + H2O <=> 5-Deoxy-D-ribose + Adenine

[Compounds]
  H2O (C00001, H2O)
  Adenine (C00147, C5H5N5)
  5'-Deoxyadenosine (C05198, C10H13N5O3)
  5-Deoxy-D-ribose (C22288, C5H10O4)

[Substrate-product pairs]
  5'-Deoxyadenosine / 5-Deoxy-D-ribose (RC00318)

[Enzymes]
  adenosylhomocysteine nucleosidase (EC 3.2.2.9)

[Cross-references]
  RHEA: 29862
